Organism: Homo sapiens

Ligands in cell-cell communication lists:
- SEMA3B (Semaphorin-3B): listed by CellChatDB (via LIANA), CellChatDB v2, Cellinker (via LIANA), LIANA consensus; SEMA3 signalling; secreted signaling; PMID 27533782
- SEMA3C (Semaphorin-3C): listed by CellChatDB (via LIANA), CellChatDB v2, Cellinker (via LIANA), LIANA consensus; SEMA3 signalling; secreted signaling; PMID 27533782
- SEMA3D (Semaphorin-3D): listed by CellChatDB (via LIANA), CellChatDB v2, Cellinker (via LIANA), LIANA consensus; SEMA3 signalling; secreted signaling; PMID 27533782
- SEMA3F (Semaphorin-3F): listed by CellChatDB (via LIANA), CellChatDB v2, Cellinker (via LIANA), LIANA consensus; SEMA3 signalling; secreted signaling; PMID 27533782
- SEMA3G (Semaphorin-3G): listed by CellChatDB (via LIANA), CellChatDB v2, Cellinker (via LIANA), LIANA consensus; SEMA3 signalling; secreted signaling; PMID 27533782

Receptor: NRP2+PLXNA2